Possible Homo sapiens genes, matched automatically to the figure's text: LEFTY1, LEFTY2, DAND5, NODAL, GAS5, SMAD7, PANCR, SMAD2, SMAD3, SMAD4, FOXH1, MEG3, PITX2, FENDRR

Caption: Long non-coding RNA acting within the NODAL signalling pathway. The TGFβ family protein NODAL (green) binds to a transmembrane receptor (ActRI, ActRII). Binding requires the co-factor EGF-CFC2 and can be inhibited by LEFTY1/2 or DAND5 (red). Receptor activation leads to phosphorylation of SMAD2/3, which recruits SMAD4 and translocates across the nuclear membrane (dashed line). SMAD2/3 can be inhibited by SMAD7. The SMAD2/3/4 complex binds DNA in cooperation with tissue-specific transcription factors such as FOXH1, leading to transcription of target genes including Pitx2c, Nodal, Lefty2 and Smad7. mRNA are indicated in the diagram in blue, while long non-coding RNA (lncRNA) are indicated in green and miRNA in red. Cytoplasmic lncRNA known to regulate NODAL pathway genes include Gas5 (growth arrest specific), which can bind to and inhibit SMADs through its RNA SMAD binding element (rSBE) or act as an endogenous competitor to inhibit miRNAs targeting Nodal, Lefty2 or Acvr1. Nuclear lncRNA are illustrated in the lower part of the diagram. Fendrr (fetal-lethal noncoding developmental regulatory RNA) can recruit PRC2 (polycomb repressive complex 2) to the Pitx2 locus, leading to trimethylation of histone H3 lysine 27. This inhibits binding by SMAD2/3/4 and prevents transcription. Meg3 (maternal expressed gene) similarly recruits PRC2 to the Smad2 locus. Smad7 expression is regulated by an enhancer RNA (eRNA) which promotes expression. Playrr (Pitx2 locus-asymmetric regulated RNA) mediates a chromatin-looping mechanism to regulate Pitx2 expression.
Paper: The Functions of Long Non-Coding RNA during Embryonic Cardiovascular Development and Its Potential for Diagnosis and Treatment of Congenital Heart Disease. Nadia Turton, et al. J Cardiovasc Dev Dis. 2019 Jun;6(2):21. PMC6616656, Figure 2
Pathway figure: Long non-coding RNA acting within the NODAL signalling pathway
